Organisms with evidence: not recorded in this copy
Source: MetaCyc

Reactions in order:
1. podophyllotoxin 7-glucoside + H2O => podophyllotoxin + D-glucopyranose (EC 3.2.1.-)
   enzyme: podophyllotoxin 7-O-glucoside glucosidase, gene not recorded; inhibited by silver nitrate, mercuric chloride
   follows step 2
2. UDP-α-D-glucose + podophyllotoxin => podophyllotoxin 7-glucoside + UDP + H+ (EC 2.4.1.-)
   enzyme: podophyllotoxin 7-O-glucosyltransferase, gene not recorded (protein (6-methoxy)podophyllotoxin 7-O-glucosyltransferase); activated by Mn2+; inhibited by Zn2+, Cu2+, β-peltatin (competitive)
3. 6-methoxypodophyllotoxin 7-glucoside + H2O => 6-methoxypodophyllotoxin + D-glucopyranose (EC 3.2.1.-)
   enzyme: 6-methoxypodophyllotoxin 7-O-glucoside glucosidase, gene not recorded
   follows step 4
4. UDP-α-D-glucose + 6-methoxypodophyllotoxin => 6-methoxypodophyllotoxin 7-glucoside + UDP + H+ (EC 2.4.1.-)
   enzyme: 6-methoxypodophyllotoxin 7-O-glucosyltransferase, gene not recorded (protein (6-methoxy)podophyllotoxin 7-O-glucosyltransferase); activated by Mn2+; inhibited by β-peltatin (competitive), Zn2+, Cu2+
5. UDP-α-D-glucose + 5'-demethoxy-6-methoxypodophyllotoxin => 5'-demethoxy-6-methoxypodophyllotoxin 7-glucoside + UDP + H+ (EC 2.4.1.-)
   enzyme: 5'-demethoxy-6-methoxypodophyllotoxin 7-O-glucosyltransferase, gene not recorded (protein (6-methoxy)podophyllotoxin 7-O-glucosyltransferase); activated by Mn2+; inhibited by Zn2+, Cu2+, β-peltatin (competitive)

This is the pathway podophyllotoxin glucosides metabolism

Identifier: PWY-7491
Pathway class: Glycosylation; Lignan Biosynthesis; Metabolic Clusters
Linked pathways: 6-methoxypodophyllotoxin -> 6-methoxypodophyllotoxin biosynthesis; podophyllotoxin -> 6-methoxypodophyllotoxin biosynthesis
Expected taxonomic range: Ranunculales; eudicotyledons
Expected taxonomic range: eudicotyledons
